13-hydroxy-octadecanoate (cpd37540) in ModelSEED biochemistry

formula C18H35O3, charge -1; SMILES CCCCCC(O)CCCCCCCCCCCC(=O)[O-]; InChIKey MRWKWISFCDSNQN-UHFFFAOYSA-M

Synonyms: 13-hydroxyoctadecanoate; 13-hydroxystearate

ChEBI 136304

Formed in:
- H2O + 13-(9Z-octadecenoyloxy)-octadecanoate => H+ + Oleate + 13-hydroxy-octadecanoate (rxn53248)
- H2O + 13-(9Z-hexadecenoyloxy)-octadecanoate => H+ + Palmitoleic acid + 13-hydroxy-octadecanoate (rxn53251)
- H2O + 13-octadecanoyloxy-octadecanoate => H+ + ocdca + 13-hydroxy-octadecanoate (rxn53253)